Nucleotide Salvage Pathway in Escherichia coli DH5[alpha]
Subsystem of iEC1368_DH5a, a genome-scale metabolic model of Escherichia coli DH5[alpha]. It holds 143 reactions and 78 genes.
The model file names no subsystems; reactions are grouped by the subsystem or pathway that their identifiers have in BiGG, VMH, KEGG or MetaCyc, so a group may be only a fragment of its pathway.

- 2',3'-Cyclic UMP + H2O -> 3 UMP + H+ in the periplasm. 2',3'-cyclic-nucleotide phosphodiesterase (UMP) (periplasm) (EC 3.1.4.16), encoded by CpdB [locus_3400].
- 3 UMP + H2O -> Phosphate + Uridine in the periplasm. 3'-nucleotidase (UMP) (periplasm) (EC 3.1.3.6), encoded by CpdB [locus_3400].
- 2',3'-Cyclic CMP + H2O -> 3 CMP + H+ in the periplasm. 2',3'-cyclic-nucleotide phosphodiesterase (CMP) (periplasm) (EC 3.1.4.16), encoded by CpdB [locus_3400].
- 3 CMP + H2O -> Cytidine + Phosphate in the periplasm. 3'-nucleotidase (CMP) (periplasm) (EC 3.1.3.6), encoded by CpdB [locus_3400].
- 2',3'-Cyclic AMP + H2O -> 3 AMP + H+ in the periplasm. 2',3'-cyclic-nucleotide phosphodiesterase (AMP) (periplasm) (EC 3.1.4.16), encoded by CpdB [locus_3400].
- 3 AMP + H2O -> Adenosine + Phosphate in the periplasm. 3'-nucleotidase (AMP) (periplasm) (EC 3.1.3.6), encoded by CpdB [locus_3400].
- 2',3'-Cyclic GMP + H2O -> Guanosine 3 phosphate + H+ in the periplasm. 2',3'-cyclic-nucleotide phosphodiesterase (GMP) (periplasm) (EC 3.1.4.16), encoded by CpdB [locus_3400].
- Guanosine 3 phosphate + H2O -> Guanosine + Phosphate in the periplasm. 3'-nucleotidase (GMP) (periplasm) (EC 3.1.3.6), encoded by CpdB [locus_3400].
- AMP + ATP <-> 2 ADP in the cytosol. Adenylate kinase (EC 2.7.4.3), encoded by Adk [locus_2353].
- AMP + GTP <-> ADP + GDP in the cytosol. Adentylate kinase (GTP) (EC 2.7.4.10, 2.7.4.4), encoded by Adk [locus_2353].
- ATP -> CAMP + Diphosphate in the cytosol. Adenylate cyclase (EC 4.6.1.1), encoded by CyaA [locus_3136].
- CAMP + H2O -> AMP + H+ in the cytosol. 3',5'-cyclic-nucleotide phosphodiesterase (EC 3.1.4.53, 3.1.4.17), encoded by DosP [locus_3911].
- ADPribose + H2O -> AMP + 2 H+ + Alpha-D-Ribose 5-phosphate in the cytosol. ADPribose diphosphatase (EC 3.6.1.13), encoded by NudE [locus_2645] or NudF [locus_3668].
- AMP + H2O -> Adenine + Alpha-D-Ribose 5-phosphate in the cytosol. AMP nucleosidase (EC 3.2.2.4), encoded by Amn [locus_2114].
- Adenine + H2O + H+ -> Hypoxanthine + Ammonium in the cytosol. Adenine deaminase (EC 3.5.4.2), encoded by Ade [locus_1886].
- H2O + Hypoxanthine + Nicotinamide adenine dinucleotide -> H+ + Nicotinamide adenine dinucleotide - reduced + Xanthine in the cytosol. Hypoxanthine dehydrogenase (EC 1.17.1.4), encoded by XdhA [locus_2126] and XdhB [locus_2127] and XdhC [locus_2128].
- Phosphate + Xanthosine <-> Alpha-D-Ribose 1-phosphate + Xanthine in the cytosol. Purine-nucleoside phosphorylase (Xanthosine) (EC 2.4.2.1, 2.4.2.-), encoded by XapA [locus_1422].
- Phosphate + Uridine <-> Alpha-D-Ribose 1-phosphate + Uracil in the cytosol. Pyrimidine-nucleoside phosphorylase (uracil) (EC 2.4.2.3, 2.4.2.2), encoded by Udp [locus_3111].
- Adenosine + Phosphate <-> Adenine + Alpha-D-Ribose 1-phosphate in the cytosol. Purine-nucleoside phosphorylase (Adenosine) (EC 2.4.2.1), encoded by DeoD [locus_2410].
- Adenine + 5-Phospho-alpha-D-ribose 1-diphosphate -> AMP + Diphosphate in the cytosol. Adenine phosphoribosyltransferase (EC 2.4.2.8, 2.4.2.7), encoded by Apt [locus_2347].
- Deoxyadenosine + Phosphate <-> 2-Deoxy-D-ribose 1-phosphate + Adenine in the cytosol. Purine-nucleoside phosphorylase (Deoxyadenosine) (EC 2.4.2.1), encoded by DeoD [locus_2410].
- Deoxyuridine + Phosphate <-> 2-Deoxy-D-ribose 1-phosphate + Uracil in the cytosol. Deoxyuridine phosphorylase (EC 2.4.2.3, 2.4.2.1, 2.4.2.4, 2.4.2.2), encoded by DeoA [locus_2412] or DeoD [locus_2410].
- Deoxyguanosine + Phosphate <-> 2-Deoxy-D-ribose 1-phosphate + Guanine in the cytosol. Purine-nucleoside phosphorylase (Deoxyguanosine) (EC 2.4.2.1, 2.4.2.4), encoded by XapA [locus_1422] or DeoD [locus_2410].
- Deoxyinosine + Phosphate <-> 2-Deoxy-D-ribose 1-phosphate + Hypoxanthine in the cytosol. Purine-nucleoside phosphorylase (Deoxyinosine) (EC 2.4.2.1, 2.4.2.4), encoded by XapA [locus_1422] or DeoD [locus_2410].
- Phosphate + Thymidine <-> 2-Deoxy-D-ribose 1-phosphate + Thymine in the cytosol. Thymidine phosphorylase (EC 2.4.2.4, 2.4.2.2), encoded by DeoA [locus_2412].
- Hypoxanthine + 5-Phospho-alpha-D-ribose 1-diphosphate -> IMP + Diphosphate in the cytosol. Hypoxanthine phosphoribosyltransferase (Hypoxanthine) (EC 2.4.2.8), encoded by Gpt [locus_4177] or Hpt [locus_1511].
- H2O + IMP -> Inosine + Phosphate in the cytosol. 5'-nucleotidase (IMP) (EC 3.1.3.5, 3.1.3.99), encoded by SurE [locus_431].
- H2O + Inosine -> Hypoxanthine + D-Ribose in the cytosol. Inosine hydrolase (EC 3.2.2.8, 3.2.2.2, 3.2.2.1), encoded by RihC [locus_1612].
- Inosine + Phosphate <-> Hypoxanthine + Alpha-D-Ribose 1-phosphate in the cytosol. Purine-nucleoside phosphorylase (Inosine) (EC 2.4.2.15, 2.4.2.1), encoded by XapA [locus_1422] or DeoD [locus_2410].
- Guanosine + Phosphate <-> Guanine + Alpha-D-Ribose 1-phosphate in the cytosol. Purine-nucleoside phosphorylase (Guanosine) (EC 2.4.2.15, 2.4.2.1), encoded by XapA [locus_1422] or DeoD [locus_2410].
- Guanine + H2O + H+ -> Ammonium + Xanthine in the cytosol. Guanine deaminase (EC 3.5.4.3), encoded by GuaD [locus_2143].
- H2O + Nicotinamide adenine dinucleotide + Xanthine -> H+ + Nicotinamide adenine dinucleotide - reduced + Urate in the cytosol. Xanthine dehydrogenase (EC 1.17.1.4), encoded by XdhA [locus_2126] and XdhB [locus_2127] and XdhC [locus_2128].
- 5-Phospho-alpha-D-ribose 1-diphosphate + Xanthine -> Diphosphate + Xanthosine 5'-phosphate in the cytosol. Xanthine phosphoribosyltransferase (EC 2.4.2.8, 2.4.2.22), encoded by Gpt [locus_4177].
- H2O + Xanthosine 5'-phosphate -> Phosphate + Xanthosine in the cytosol. 5'-nucleotidase (XMP) (EC 3.1.3.5), encoded by SurE [locus_431].
- H2O + Xanthosine -> D-Ribose + Xanthine in the cytosol. Xanthosine hydrolase (EC 3.2.2.1), encoded by RihC [locus_1612].
- H2O + Xanthosine -> D-Ribose + Xanthine in the cytosol. Xanthosine hydrolase (EC 3.2.2.1), encoded by RihC [locus_1612] or RihB [locus_2524] or RihA [locus_3338].
- Guanine + 5-Phospho-alpha-D-ribose 1-diphosphate -> GMP + Diphosphate in the cytosol. Guanine phosphoribosyltransferase (EC 2.4.2.8, 2.4.2.7, 2.4.2.22), encoded by Gpt [locus_4177] or Hpt [locus_1511].
- ATP + GMP <-> ADP + GDP in the cytosol. Guanylate kinase (GMP:ATP) (EC 2.7.4.8), encoded by Gmk [locus_1905].
- GMP + H2O -> Guanosine + Phosphate in the cytosol. 5'-nucleotidase (GMP) (EC 3.1.3.5), encoded by SurE [locus_431].
- ATP + Guanosine -> ADP + GMP + H+ in the cytosol. Guanosine kinase (EC 2.7.1.73), encoded by Gsk [locus_2356].
- ATP + Inosine -> ADP + H+ + IMP in the cytosol. Insosine kinase (EC 2.7.1.73), encoded by Gsk [locus_2356].
- 5,6-dihydrouracil + Nicotinamide adenine dinucleotide <-> H+ + Nicotinamide adenine dinucleotide - reduced + Uracil in the cytosol. Dihydrouracil dehydrogenase (NAD) (EC 1.3.1.1), encoded by PreA [locus_2540] and PreB [locus_2541].
- H+ + Nicotinamide adenine dinucleotide - reduced + O2 + Uracil -> Nicotinamide adenine dinucleotide + Ureidoacrylate peracid in the cytosol. Pyrimidine oxygenase, encoded by RutA [locus_3804] and RutF [locus_3809].
- H2O + Ureidoacrylate peracid -> Carbamate + H+ + Peroxyaminoacrylate in the cytosol. Peroxyureidoacrylate hydrolase (EC 3.5.1.110), encoded by RutB [locus_3805].
- Carbamate + 2 H+ -> CO2 + Ammonium in the cytosol. Carbamate deaminase (EC 4.2.1.104, 3.5.1.110), spontaneous (no gene).
- Nicotinamide adenine dinucleotide - reduced + Peroxyaminoacrylate -> 3-Aminoacrylate + H2O + Nicotinamide adenine dinucleotide in the cytosol. Peroxyaminoacrylate reductase, encoded by RutC [locus_3806].
- 3-Aminoacrylate + H2O + H+ -> Malonate semialdehyde + Ammonium in the cytosol. 3-aminoacrylate hydrolase (EC 3.5.1.-), encoded by RutD [locus_3807].
- H+ + Malonate semialdehyde + Nicotinamide adenine dinucleotide phosphate - reduced -> 3-Hydroxypropanoate + Nicotinamide adenine dinucleotide phosphate in the cytosol. Malonic semialdehyde reductase (EC 1.1.1.298, 1.1.1.-), encoded by RutE [locus_3808] or YdfG [locus_3504].
- 5-Phospho-alpha-D-ribose 1-diphosphate + Uracil -> Diphosphate + UMP in the cytosol. Uracil phosphoribosyltransferase (EC 2.4.2.9), encoded by Upp [locus_1337].
- H2O + UMP -> Phosphate + Uridine in the cytosol. 5'-nucleotidase (UMP) (EC 3.1.3.5), encoded by SurE [locus_431] or YjjG [locus_2423].
- GTP + Uridine -> GDP + H+ + UMP in the cytosol. Uridine kinase (GTP:Uridine) (EC 2.7.1.48), encoded by Udk [locus_3377].
- ATP + UMP <-> ADP + UDP in the cytosol. UMP kinase (EC 2.7.4.4, 2.7.4.22, 2.7.4.14), encoded by Cmk [locus_205] or PyrH [locus_1462].
- 2 ATP + H+ -> P1,P4-Bis(5'-adenosyl) tetraphosphate + Diphosphate in the cytosol. Ap4A synthetase (EC 2.7.7), encoded by LysU [locus_1160].
- P1,P4-Bis(5'-adenosyl) tetraphosphate + H2O -> 2 ADP + 2 H+ in the cytosol. Ap4A hydrolase (EC 3.6.1.41), encoded by ApaH [locus_1591].
- P1,P5-Bis(5'-adenosyl) pentaphosphate + H2O -> ADP + ATP + 2 H+ in the cytosol. Ap5A hydrolase (EC 3.6.1.61), encoded by ApaH [locus_1591].
- ATP + H2O + H+ -> ITP + Ammonium in the cytosol. ATP amine hydrolysis (spontaneous) (EC 3.5.4.17, 3.5.4.18), spontaneous (no gene).
- AMP + ITP <-> ADP + IDP in the cytosol. Adentylate kinase (ITP), encoded by Adk [locus_2353].
- H2O + ITP -> H+ + IDP + Phosphate in the cytosol. Nucleoside-triphosphatase (ITP) (EC 3.6.1.5), encoded by RsgA [locus_1194] or YjjX [locus_2399].
- H2O + ITP -> H+ + IMP + Diphosphate in the cytosol. Nucleoside triphosphate pyrophosphorylase (itp) (EC 3.6.1.8, 3.6.1.-, 3.6.1.9), encoded by RdgB [locus_2215].
- ATP + CMP <-> ADP + CDP in the cytosol. Cytidylate kinase (CMP) (EC 2.7.4.25, 2.7.4.14), encoded by Cmk [locus_205].
- ATP + CDP <-> ADP + CTP in the cytosol. Nucleoside-diphosphate kinase (ATP:CDP) (EC 2.7.4.6), encoded by Ndk [locus_1314] or Adk [locus_2353].
- CTP + H2O -> CDP + H+ + Phosphate in the cytosol. Nucleoside-triphosphatase (CTP) (EC 3.6.1.5, 3.6.1.15), encoded by RsgA [locus_1194].
- CDP + Reduced thioredoxin -> DCDP + H2O + Oxidized thioredoxin in the cytosol. Ribonucleoside-diphosphate reductase (CDP) (EC 1.17.4.1), encoded by ((NrdA [locus_981] and NrdB [locus_980]) and TrxA [locus_3160]) or ((NrdA [locus_981] and NrdB [locus_980]) and TrxC [locus_1247]).
- ATP + DCMP <-> ADP + DCDP in the cytosol. Cytidylate kinase (dCMP) (EC 2.7.4.13, 2.7.4.14, 2.7.4.25), encoded by Cmk [locus_205].
- ATP + DCDP <-> ADP + DCTP in the cytosol. Nucleoside-diphosphate kinase (ATP:dCDP) (EC 2.7.4.6), encoded by Adk [locus_2353] or Ndk [locus_1314].
- DCTP + H2O + H+ -> DUTP + Ammonium in the cytosol. DCTP deaminase (EC 3.5.4.13), encoded by Dcd [locus_3376].
- DUTP + H2O -> DUMP + H+ + Diphosphate in the cytosol. DUTP diphosphatase (EC 3.6.1.-, 3.6.1.23, 3.6.1.9), encoded by Dut [locus_1913] or NudI [locus_961].
- DUMP + H2O -> Deoxyuridine + Phosphate in the cytosol. 5'-nucleotidase (dUMP) (EC 3.1.3.5, 3.1.3.89), encoded by YfbR [locus_919] or SurE [locus_431] or YjjG [locus_2423].
- ATP + Deoxyuridine -> ADP + DUMP + H+ in the cytosol. Deoxyuridine kinase (ATP:Deoxyuridine) (EC 2.7.1.145, 2.7.1.21), encoded by Tdk [locus_3087].
- DUMP + 5,10-Methylenetetrahydrofolate -> 7,8-Dihydrofolate + DTMP in the cytosol. Thymidylate synthase (EC 2.1.1.45), encoded by ThyA [locus_517].
- ATP + DTMP <-> ADP + DTDP in the cytosol. DTMP kinase (EC 2.7.4.13, 2.7.4.12, 2.7.4.9), encoded by Tmk [locus_2775].
- ATP + DTDP <-> ADP + DTTP in the cytosol. Nucleoside-diphosphate kinase (ATP:dTDP) (EC 2.7.4.6), encoded by Adk [locus_2353] or Ndk [locus_1314].
- DTTP + H2O -> DTMP + H+ + Diphosphate in the cytosol. Nucleoside triphosphate pyrophosphorylase (dttp) (EC 3.6.1.19, 3.6.1.9), encoded by MazG [locus_472] or NudI [locus_961].
- DTMP + H2O -> Phosphate + Thymidine in the cytosol. 5'-nucleotidase (dTMP) (EC 3.1.3.35, 3.1.3.89, 3.1.3.5), encoded by YfbR [locus_919] or SurE [locus_431] or YjjG [locus_2423].
- ATP + Thymidine -> ADP + DTMP + H+ in the cytosol. Thymidine kinase (ATP:thymidine) (EC 2.7.1.145, 2.7.1.21), encoded by Tdk [locus_3087].
- ATP + DUDP <-> ADP + DUTP in the cytosol. Nucleoside-diphosphate kinase (ATP:dUDP) (EC 2.7.4.6), encoded by Ndk [locus_1314] or Adk [locus_2353].
- DCTP + H2O -> DCMP + H+ + Diphosphate in the cytosol. Nucleoside triphosphate pyrophosphorylase (dctp) (EC 3.6.1.9, 3.6.1.12, 3.6.1.65), encoded by MazG [locus_472] or NudI [locus_961] or NudG [locus_628].
- DCMP + H2O -> Deoxycytidine + Phosphate in the cytosol. 5'-nucleotidase (dCMP) (EC 3.1.3.5, 3.1.3.89), encoded by SurE [locus_431] or YfbR [locus_919].
- Deoxycytidine + H2O + H+ -> Deoxyuridine + Ammonium in the cytosol. Deoxycytidine deaminase (EC 3.5.4.5), encoded by Cdd [locus_2544].
- CDP + Glutaredoxin (reduced) -> DCDP + Glutaredoxin (oxidized) + H2O in the cytosol. Ribonucleoside-diphosphate reductase (CDP) (glutaredoxin), encoded by (GrxA [locus_141] and (NrdE [locus_359] and NrdF [locus_360])) or (GrxC [locus_1943] and (NrdE [locus_359] and NrdF [locus_360])) or (GrxD [locus_735] and (NrdE [locus_359] and NrdF [locus_360])) or (GrxB [locus_2740] and (NrdE [locus_359] and NrdF [locus_360])).
- CTP + H2O -> CMP + H+ + Diphosphate in the cytosol. Nucleoside triphosphate pyrophosphorylase (ctp) (EC 3.6.1.8, 3.6.1.9, 3.6.1.65), encoded by NudG [locus_628] or MazG [locus_472].
- CTP + 2 Flavodoxin reduced + 2 H+ -> DCTP + 2 Flavodoxin semi oxidized + H2O in the cytosol. Ribonucleoside-triphosphate reductase (CTP) (flavodoxin), encoded by (FldA [locus_3847] and Fpr [locus_2871] and NrdD [locus_3424] and NrdG [locus_3423]) or (FldB [locus_2156] and Fpr [locus_2871] and NrdD [locus_3424] and NrdG [locus_3423]) or (FldA [locus_3847] and NrdD [locus_3424]) or (FldB [locus_2156] and NrdD [locus_3424]).
- CTP + Flavodoxin (reduced) - obsolete -> DCTP + Flavodoxin (oxidized) - obsolete + H2O in the cytosol. Ribonucleoside-triphosphate reductase (CTP) (flavodoxin), encoded by (FldB [locus_2156] and NrdD [locus_3424]) or (FldA [locus_3847] and Fpr [locus_2871] and NrdD [locus_3424] and NrdG [locus_3423]) or (FldA [locus_3847] and NrdD [locus_3424]) or (FldB [locus_2156] and Fpr [locus_2871] and NrdD [locus_3424] and NrdG [locus_3423]).
- CMP + H2O -> Cytosine + Alpha-D-Ribose 5-phosphate in the cytosol. CMP nucleosidase (EC 3.2.2.10), no gene assigned.
- P1,P4-Bis(5'-guanosyl) tetraphosphate + H2O -> 2 GDP + 2 H+ in the cytosol. Gp4G hydrolase, encoded by ApaH [locus_1591].
- GTP + H2O + H+ -> Ammonium + XTP in the cytosol. GTP amine hydrolysis (spontaneous), spontaneous (no gene).
- H2O + XTP -> H+ + Phosphate + XDP in the cytosol. Nucleoside-triphosphatase (XTP) (EC 3.6.1), encoded by YjjX [locus_2399].
- H2O + XTP -> H+ + Diphosphate + Xanthosine 5'-phosphate in the cytosol. Nucleoside triphosphate pyrophosphorylase (xtp) (EC 3.6.1.66, 3.6.1.-), encoded by RdgB [locus_2215].
- GTP -> 3',5'-Cyclic GMP + Diphosphate in the cytosol. Guanylate cyclase (EC 4.6.1.2, 4.6.1.1), no gene assigned.
- 3',5'-Cyclic GMP + H2O -> GMP + H+ in the cytosol. 3',5'-cyclic-nucleotide phosphodiesterase (EC 3.1.4.35, 3.1.4.17), encoded by DosP [locus_3911].
- H2O + Xanthosine 5'-phosphate -> Phosphate + Xanthosine in the periplasm. 5'-nucleotidase (XMP) (EC 3.1.3.5), encoded by UshA [locus_2359] or AphA [locus_1076].
- H2O + IMP -> Inosine + Phosphate in the periplasm. 5'-nucleotidase (IMP) (EC 3.1.3.5, 3.1.3.99), encoded by UshA [locus_2359] or AphA [locus_1076].
- DIMP C10H12N4O7P + H2O -> Deoxyinosine + Phosphate in the periplasm. 5'-nucleotidase (dIMP) (periplasm), encoded by UshA [locus_2359] or AphA [locus_1076].
- DUMP + H2O -> Deoxyuridine + Phosphate in the periplasm. 5'-nucleotidase (dUMP) (EC 3.1.3.5, 3.1.3.89), encoded by UshA [locus_2359] or AphA [locus_1076].
- H2O + UMP -> Phosphate + Uridine in the periplasm. 5'-nucleotidase (UMP) (EC 3.1.3.5), encoded by UshA [locus_2359] or AphA [locus_1076].
- DCMP + H2O -> Deoxycytidine + Phosphate in the periplasm. 5'-nucleotidase (dCMP) (EC 3.1.3.5, 3.1.3.89), encoded by UshA [locus_2359] or AphA [locus_1076].
- CMP + H2O -> Cytidine + Phosphate in the cytosol. 5'-nucleotidase (CMP) (EC 3.1.3.5, 3.1.3.91), encoded by SurE [locus_431].
- Cytidine + H2O + H+ -> Ammonium + Uridine in the cytosol. Cytidine deaminase (EC 3.5.4.5), encoded by Cdd [locus_2544].
- Cytidine + GTP -> CMP + GDP + H+ in the cytosol. Cytidine kinase (GTP) (EC 2.7.1.48, 2.7.1.213), encoded by Udk [locus_3377].
- CMP + H2O -> Cytidine + Phosphate in the periplasm. 5'-nucleotidase (CMP) (EC 3.1.3.5, 3.1.3.91), encoded by UshA [locus_2359] or AphA [locus_1076].
- DTMP + H2O -> Phosphate + Thymidine in the periplasm. 5'-nucleotidase (dTMP) (EC 3.1.3.35, 3.1.3.89, 3.1.3.5), encoded by UshA [locus_2359] or AphA [locus_1076].
- DAMP + H2O -> Deoxyadenosine + Phosphate in the periplasm. 5'-nucleotidase (dAMP) (EC 3.1.3.5, 3.1.3.89), encoded by UshA [locus_2359] or AphA [locus_1076].
- AMP + H2O -> Adenosine + Phosphate in the cytosol. 5'-nucleotidase (AMP) (EC 3.1.3.5), encoded by SurE [locus_431].
- Adenosine + H2O + H+ -> Inosine + Ammonium in the cytosol. Adenosine deaminase (EC 3.5.4.4), encoded by Add [locus_767].
- Adenosine + ATP -> ADP + AMP + H+ in the cytosol. Adenosine kinase (EC 2.7.1.74, 2.7.1.20), encoded by Adk [locus_2353].
- AMP + H2O -> Adenosine + Phosphate in the periplasm. 5'-nucleotidase (AMP) (EC 3.1.3.5), encoded by UshA [locus_2359] or AphA [locus_1076].
- DGMP + H2O -> Deoxyguanosine + Phosphate in the periplasm. 5'-nucleotidase (dGMP) (EC 3.1.3.5, 3.1.3.89), encoded by UshA [locus_2359] or AphA [locus_1076].
- GMP + H2O -> Guanosine + Phosphate in the periplasm. 5'-nucleotidase (GMP) (EC 3.1.3.5), encoded by UshA [locus_2359] or AphA [locus_1076].
- GTP + H2O -> GDP + H+ + Phosphate in the cytosol. Nucleoside-triphosphatase (GTP) (EC 3.6.1.5, 3.6.5.5, 3.6.1.15, 3.6.5.3, 3.6.5.1, 3.6.5.2, 3.6.5.6, 3.6.5.4), encoded by RsgA [locus_1194].
- GTP + H2O -> GDP + H+ + Phosphate in the periplasm. Nucleoside-triphosphatase (GTP) (periplasm) (EC 3.6.1.5, 3.6.5.5, 3.6.1.15, 3.6.5.3, 3.6.5.1, 3.6.5.2, 3.6.5.6, 3.6.5.4), encoded by AppA [locus_276].
- GTP + H2O -> GMP + H+ + Diphosphate in the cytosol. Nucleoside triphosphate pyrophosphorylase (gtp) (EC 3.6.1.8, 3.6.1.-, 3.6.1.9), encoded by MutT [locus_1537] or MazG [locus_472].
- ATP + H2O -> AMP + H+ + Diphosphate in the cytosol. Nucleoside triphosphate pyrophosphorylase (atp) (EC 3.6.1.8, 3.6.1.9), encoded by MazG [locus_472].
- GTP + H2O -> Guanosine + Inorganic triphosphate in the cytosol. Nucleoside triphosphate tripolyhydrolase, encoded by Dgt [locus_1473].
- ATP + GDP <-> ADP + GTP in the cytosol. Nucleoside-diphosphate kinase (ATP:GDP) (EC 2.7.4.6), encoded by Adk [locus_2353] or Ndk [locus_1314].
- ATP + UDP <-> ADP + UTP in the cytosol. Nucleoside-diphosphate kinase (ATP:UDP) (EC 2.7.4.6), encoded by Adk [locus_2353] or Ndk [locus_1314].
- H2O + UTP -> H+ + Diphosphate + UMP in the cytosol. Nucleoside triphosphate pyrophosphorylase (utp) (EC 3.6.1.8, 3.6.1.9), encoded by MazG [locus_472].
- 2 Flavodoxin reduced + 2 H+ + UTP -> DUTP + 2 Flavodoxin semi oxidized + H2O in the cytosol. Ribonucleoside-triphosphate reductase (UTP) (flavodoxin), encoded by (FldA [locus_3847] and Fpr [locus_2871] and NrdD [locus_3424] and NrdG [locus_3423]) or (FldB [locus_2156] and Fpr [locus_2871] and NrdD [locus_3424] and NrdG [locus_3423]) or (FldA [locus_3847] and NrdD [locus_3424]) or (FldB [locus_2156] and NrdD [locus_3424]).
- Flavodoxin (reduced) - obsolete + UTP -> DUTP + Flavodoxin (oxidized) - obsolete + H2O in the cytosol. Ribonucleoside-triphosphate reductase (UTP) (flavodoxin), encoded by (FldA [locus_3847] and Fpr [locus_2871] and NrdD [locus_3424] and NrdG [locus_3423]) or (FldB [locus_2156] and NrdD [locus_3424]) or (FldA [locus_3847] and NrdD [locus_3424]) or (FldB [locus_2156] and Fpr [locus_2871] and NrdD [locus_3424] and NrdG [locus_3423]).
- ADP + Reduced thioredoxin -> DADP + H2O + Oxidized thioredoxin in the cytosol. Ribonucleoside-diphosphate reductase (ADP) (EC 1.17.4.1), encoded by ((NrdA [locus_981] and NrdB [locus_980]) and TrxC [locus_1247]) or ((NrdA [locus_981] and NrdB [locus_980]) and TrxA [locus_3160]).
- ATP + DAMP <-> ADP + DADP in the cytosol. Deoxyadenylate kinase (EC 2.7.4.11, 2.7.4.13, 2.7.4.3), encoded by Adk [locus_2353].
- ATP + DADP <-> ADP + DATP in the cytosol. Nucleoside-diphosphate kinase (ATP:dADP) (EC 2.7.4.6), encoded by Adk [locus_2353] or Ndk [locus_1314].
- DATP + H2O + H+ -> DITP(4-) + Ammonium in the cytosol. DATP amine hydrolysis (spontaneous), spontaneous (no gene).
- DITP(4-) + H2O -> DIDP; 2'-deoxyinosine-5'-diphosphate(3-) + H+ + Phosphate in the cytosol. Nucleoside-triphosphatase (dITP), encoded by YjjX [locus_2399].
- DITP(4-) + H2O -> DIMP C10H12N4O7P + H+ + Diphosphate in the cytosol. Nucleoside triphosphate pyrophosphorylase (ditp) (EC 3.6.1.66, 3.6.1.-), encoded by RdgB [locus_2215].
- DIMP C10H12N4O7P + H2O -> Deoxyinosine + Phosphate in the cytosol. 5'-nucleotidase (dIMP), encoded by YfbR [locus_919] or SurE [locus_431].
- DATP + H2O -> DAMP + H+ + Diphosphate in the cytosol. Nucleoside triphosphate pyrophosphorylase (datp) (EC 3.6.1.19, 3.6.1.9), encoded by MazG [locus_472] or NudB [locus_2001].
- DAMP + H2O -> Deoxyadenosine + Phosphate in the cytosol. 5'-nucleotidase (dAMP) (EC 3.1.3.5, 3.1.3.89), encoded by YfbR [locus_919] or SurE [locus_431].
- Deoxyadenosine + H2O + H+ -> Deoxyinosine + Ammonium in the cytosol. Deoxyadenosine deaminase (EC 3.5.4.4), encoded by Add [locus_767].
- ADP + Glutaredoxin (reduced) -> DADP + Glutaredoxin (oxidized) + H2O in the cytosol. Ribonucleoside-diphosphate reductase (ADP) (glutaredoxin), encoded by (GrxB [locus_2740] and (NrdE [locus_359] and NrdF [locus_360])) or (GrxC [locus_1943] and (NrdE [locus_359] and NrdF [locus_360])) or (GrxD [locus_735] and (NrdE [locus_359] and NrdF [locus_360])) or (GrxA [locus_141] and (NrdE [locus_359] and NrdF [locus_360])).
- GDP + Reduced thioredoxin -> DGDP + H2O + Oxidized thioredoxin in the cytosol. Ribonucleoside-diphosphate reductase (GDP) (EC 1.17.4.1), encoded by ((NrdA [locus_981] and NrdB [locus_980]) and TrxA [locus_3160]) or ((NrdA [locus_981] and NrdB [locus_980]) and TrxC [locus_1247]).
- ATP + DGMP <-> ADP + DGDP in the cytosol. Deoxyguanylate kinase (dGMP:ATP) (EC 2.7.4.13, 2.7.4.12, 2.7.4.8), encoded by Gmk [locus_1905].
- ATP + DGDP <-> ADP + DGTP in the cytosol. Nucleoside-diphosphate kinase (ATP:dGDP) (EC 2.7.4.6), encoded by Adk [locus_2353] or Ndk [locus_1314].
- DGTP + H2O -> DGMP + H+ + Diphosphate in the cytosol. Nucleoside triphosphate pyrophosphorylase (dgtp) (EC 3.6.1.-, 3.6.1.19, 3.6.1.9), encoded by MutT [locus_1537] or MazG [locus_472].
- DGMP + H2O -> Deoxyguanosine + Phosphate in the cytosol. 5'-nucleotidase (dGMP) (EC 3.1.3.5, 3.1.3.89), encoded by YfbR [locus_919] or SurE [locus_431].
- DGTP + H2O -> Deoxyguanosine + Inorganic triphosphate in the cytosol. Nucleoside triphosphate tripolyhydrolase (EC 3.1.5.1), encoded by Dgt [locus_1473].
- GDP + Glutaredoxin (reduced) -> DGDP + Glutaredoxin (oxidized) + H2O in the cytosol. Ribonucleoside-diphosphate reductase (GDP) (glutaredoxin), encoded by (GrxA [locus_141] and (NrdE [locus_359] and NrdF [locus_360])) or (GrxC [locus_1943] and (NrdE [locus_359] and NrdF [locus_360])) or (GrxB [locus_2740] and (NrdE [locus_359] and NrdF [locus_360])) or (GrxD [locus_735] and (NrdE [locus_359] and NrdF [locus_360])).
- Reduced thioredoxin + UDP -> DUDP + H2O + Oxidized thioredoxin in the cytosol. Ribonucleoside-diphosphate reductase (UDP) (EC 1.17.4.1), encoded by ((NrdA [locus_981] and NrdB [locus_980]) and TrxA [locus_3160]) or ((NrdA [locus_981] and NrdB [locus_980]) and TrxC [locus_1247]).
- Glutaredoxin (reduced) + UDP -> DUDP + Glutaredoxin (oxidized) + H2O in the cytosol. Ribonucleoside-diphosphate reductase (UDP) (glutaredoxin), encoded by (GrxA [locus_141] and (NrdE [locus_359] and NrdF [locus_360])) or (GrxB [locus_2740] and (NrdE [locus_359] and NrdF [locus_360])) or (GrxC [locus_1943] and (NrdE [locus_359] and NrdF [locus_360])) or (GrxD [locus_735] and (NrdE [locus_359] and NrdF [locus_360])).
- ATP + 2 Flavodoxin reduced + 2 H+ -> DATP + 2 Flavodoxin semi oxidized + H2O in the cytosol. Ribonucleoside-triphosphate reductase (ATP) (flavodoxin), encoded by (FldA [locus_3847] and Fpr [locus_2871] and NrdD [locus_3424] and NrdG [locus_3423]) or (FldB [locus_2156] and Fpr [locus_2871] and NrdD [locus_3424] and NrdG [locus_3423]) or (FldA [locus_3847] and NrdD [locus_3424]) or (FldB [locus_2156] and NrdD [locus_3424]).
- 2 Flavodoxin reduced + GTP + 2 H+ -> DGTP + 2 Flavodoxin semi oxidized + H2O in the cytosol. Ribonucleoside-triphosphate reductase (GTP) (flavodoxin), encoded by (FldA [locus_3847] and Fpr [locus_2871] and NrdD [locus_3424] and NrdG [locus_3423]) or (FldB [locus_2156] and Fpr [locus_2871] and NrdD [locus_3424] and NrdG [locus_3423]) or (FldA [locus_3847] and NrdD [locus_3424]) or (FldB [locus_2156] and NrdD [locus_3424]).
- ATP + H+ + Nicotinate D-ribonucleotide <-> Deamino-NAD+ + Diphosphate in the cytosol. Nicotinate-nucleotide adenylyltransferase (EC 2.7.7.18, 2.7.7.1), encoded by NadD [locus_3325].
- ATP + Flavodoxin (reduced) - obsolete -> DATP + Flavodoxin (oxidized) - obsolete + H2O in the cytosol. Ribonucleoside-triphosphate reductase (ATP) (flavodoxin), encoded by (FldB [locus_2156] and Fpr [locus_2871] and NrdD [locus_3424] and NrdG [locus_3423]) or (FldB [locus_2156] and NrdD [locus_3424]) or (FldA [locus_3847] and NrdD [locus_3424]) or (FldA [locus_3847] and Fpr [locus_2871] and NrdD [locus_3424] and NrdG [locus_3423]).
- Flavodoxin (reduced) - obsolete + GTP -> DGTP + Flavodoxin (oxidized) - obsolete + H2O in the cytosol. Ribonucleoside-triphosphate reductase (GTP) (flavodoxin), encoded by (FldA [locus_3847] and NrdD [locus_3424]) or (FldB [locus_2156] and NrdD [locus_3424]) or (FldB [locus_2156] and Fpr [locus_2871] and NrdD [locus_3424] and NrdG [locus_3423]) or (FldA [locus_3847] and Fpr [locus_2871] and NrdD [locus_3424] and NrdG [locus_3423]).

Genes: CpdB, Add, Ade, Adk, CyaA, NudE, NudF, Apt, RutD, Amn, ApaH, LysU, Dcd, Cdd, Udk, Cmk, Gmk, Tmk, PreA, PreB, Tdk, DeoA, DeoD, Dut, NudI, Gsk, GuaD, Gpt, Hpt, RihC, XdhA, XdhB, XdhC, RutE, YdfG, YfbR, SurE, YjjG, UshA, AphA, RsgA, YjjX, AppA, MutT, MazG, RdgB, NudG, NudB, Dgt, DosP, Ndk, RutC, Udp, RutA, RutF, NrdA, NrdB, TrxC, TrxA, GrxB, NrdE, NrdF, GrxC, GrxD, GrxA, XapA, FldA, Fpr, NrdD, NrdG, FldB, NadD, Upp, ThyA, RutB, PyrH, RihB, RihA